Reconstruction and Validation of a Genome-Scale Metabolic Model for the Filamentous Fungus Neurospora crassa Using FARM
Reconstruction and Validation of a Genome-Scale Metabolic Model for the Filamentous Fungus Neurospora crassa Using FARM. Jonathan M. Dreyfuss, et al. PLoS Comput Biol. 2013 Jul;9(7):e1003126. PMC3730674, Figure 7

acu-3, acu-5 and acu-6 mutants are known to be lethal when acetate is the sole carbon source, because the glyoxylate cycle is blocked . We correctly predict these mutants can be rescued by sucrose, and we additionally predict they can be rescued when supplemented with fructofuranose and glucose, because the enzymes encoded by acu-3, acu-5, and acu-6 are upstream of these sugars in the gluconeogenesis pathway.
